L-lysine biosynthesis via DAP pathway in Bacillus methanolicus

Class: Amino-acid biosynthesis

Sub-pathway: L-lysine from DL-2,6-diaminopimelate
Step 1 of 1: Diaminopimelate decarboxylase, gene lysA, UniProt P41023, EC 4.1.1.20
  meso-2,6-diaminopimelate + H(+) = L-lysine + CO2 [RHEA:15101]
  Cofactors: pyridoxal 5'-phosphate
  Function: Specifically catalyzes the decarboxylation of meso-diaminopimelate (meso-DAP) to L-lysine.
  Evidence for the pathway: by sequence model
